Drug: Tioxolone (INN/BAN)
KEGG drug D07211

## Properties
- Formula: C7H4O3S
- Exact mass: 167.9881
- Mol weight: 168.17

## Efficacy
- Keratolytic

## Classification
- Anatomical Therapeutic Chemical (ATC) classification > D DERMATOLOGICALS > D10 ANTI-ACNE PREPARATIONS > D10A ANTI-ACNE PREPARATIONS FOR TOPICAL USE > D10AB Preparations containing sulfur > D10AB03 Tioxolone

## Comment
- ATC code: D10AB03

## Cross-references
- CAS: 4991-65-5
- PubChem: 51091549
- PDB-CCD: VUO[PDBj]
- LigandBox: D07211
- NIKKAJI: J25.667F
